Subunit: SKP2
Organism: Homo sapiens

Complexes listed under this subunit:
CDH1-SKP2 complex: CDH1, SKP2 [CORUM, Compleat; PMID 15014502]